Pathway figure: Illustration of data-enhanced Bayesian network inference
Paper: Zodiac: A Comprehensive Depiction of Genetic Interactions in Cancer by Integrating TCGA Data. Yitan Zhu, et al. J Natl Cancer Inst. 2015 Aug;107(8):djv129. PMC4554190, Figure 3
Possible Homo sapiens genes, matched automatically to the figure's text: SOS1, NRAS, MAP2K1, MAPK1, AR, KLK3

Caption: Illustration of data-enhanced Bayesian network inference. A) A signaling cascade in the Kyoto Encyclopedia of Genes and Genomes (KEGG) prostate cancer pathway. Nodes in the signaling cascade indicate proteins or protein families. Arrow with a solid line indicates activation. +p indicates phosphrylation. Arrow with a dashed line indicates indirect effect. The androgen receptor (AR) regulation of prostate specific antigen (PSA) is through binding to DNA and transcriptional activation of KLK3, which encodes PSA. B) Data-enhanced Posterior network inferred by Bayesian graphical model (BGM) analysis. One measurement feature is selected to represent each of the proteins or protein families in the signaling cascade (Supplementary Materials, section “Additional Results,” available online). The network includes only edges with the highest posterior probabilities. The numbers besides the edges are the posterior probabilities of including the edges inferred by BGM analysis (Supplementary Materials, section “Bayesian Graphical Models,” available online). All the other potential interaction edges have very low posterior probabilities (≤ 0.1) and not presented. Gene expression (GE) or protein expression (PE) in the parenthesis of each feature indicates gene expression or protein expression of the genes, respectively, which are used for analysis. Some of the protein expressions measure the abundances of proteins phosphrylated at specific positions. Positive interactions are indicated by green color and negative interactions are indicated by red color. Ser338, Ser217, and Ser221 indicate phosphorylations on serine-338, -217, and -221, respectively. GE = gene expression; PE = protein expression; Thr202 = phosphorylation on threonine-202l; Tyr204 = phosphorylation on tyrosine-204.
